brusatol
Homo sapiens, Comparative Toxicogenomics Database, MeSH C020237

Brusatol results in decreased expression of protein:
- BCL2, BCL2L1, HMOX1, XIAP (PMID 33465425)
- GCLC, NFE2L2 (PMID 27639429)

Brusatol results in increased cleavage of protein:
- CASP3, CASP8, PARP1 (PMID 33465425)

Brusatol results in increased expression of protein:
- BAK1, BAX (PMID 33465425)

Brusatol results in decreased expression of mRNA:
- SOX9 (PMID 32682831)

Interactions in context:
- brusatol inhibits the reaction [sulforaphane inhibits the reaction [AGT protein modified form results in decreased activity of CAT protein]] (PMID 31957488)
- brusatol inhibits the reaction [sulforaphane inhibits the reaction [AGT protein modified form results in decreased expression of and results in decreased activity of NFE2L2 protein]] (PMID 31957488)
- brusatol inhibits the reaction [sulforaphane inhibits the reaction [AGT protein modified form results in increased abundance of Glutathione Disulfide]] (PMID 31957488)
- brusatol inhibits the reaction [sulforaphane inhibits the reaction [AGT protein modified form results in increased activity of CASP3 protein]] (PMID 31957488)
- brusatol inhibits the reaction [sulforaphane inhibits the reaction [AGT protein modified form results in increased activity of CASP9 protein]] (PMID 31957488)
- brusatol inhibits the reaction [Saponins inhibits the reaction [Hydrogen Peroxide results in decreased expression of CAT mRNA]] (PMID 29274434)
- brusatol inhibits the reaction [2-tert-butylhydroquinone results in increased expression of HMOX1 protein] (PMID 33465425)
- brusatol inhibits the reaction [Saponins inhibits the reaction [Hydrogen Peroxide results in increased expression of IL1B mRNA]] (PMID 29274434)
- brusatol inhibits the reaction [KEAP1 gene mutant form results in increased expression of NFE2L2 protein] (PMID 32682831)
- brusatol inhibits the reaction [KEAP1 gene mutant form results in increased expression of SOX9 protein] (PMID 32682831)
- [KEAP1 protein results in decreased expression of NFE2L2 protein] which results in decreased susceptibility to brusatol (PMID 21205897)
- brusatol inhibits the reaction [2-tert-butylhydroquinone results in increased expression of NFE2L2 protein] (PMID 33465425)
- brusatol inhibits the reaction [Saponins inhibits the reaction [Hydrogen Peroxide results in decreased expression of NFE2L2 protein]] (PMID 29274434)
- brusatol results in increased ubiquitination of and results in increased degradation of NFE2L2 protein (PMID 21205897)
- [brusatol results in increased ubiquitination of and results in increased degradation of NFE2L2 protein] which results in increased susceptibility to Cisplatin (PMID 21205897)
- brusatol inhibits the reaction [Saponins inhibits the reaction [Hydrogen Peroxide results in decreased expression of SESN1 mRNA]] (PMID 29274434)
- brusatol inhibits the reaction [Saponins inhibits the reaction [Hydrogen Peroxide results in decreased expression of SOD1 mRNA]] (PMID 29274434)

Effects on cell and tissue processes:
- brusatol inhibits the reaction [sulforaphane inhibits the reaction [AGT protein modified form results in increased apoptotic process]], in Human Umbilical Vein Endothelial Cells (PMID 31957488)
- brusatol results in increased apoptotic process, in Lung, Cell Line, Tumor (PMID 33465425)
- brusatol results in decreased cell population proliferation, in Lung, Cell Line, Tumor (PMID 33465425)
- Acetylcysteine inhibits the reaction [brusatol results in decreased cellular metabolic process], in Lung, Cell Line, Tumor (PMID 33465425)
- brusatol inhibits the reaction [sulforaphane inhibits the reaction [AGT protein modified form results in decreased cellular metabolic process]], in Human Umbilical Vein Endothelial Cells (PMID 31957488)
- brusatol promotes the reaction [Cisplatin results in decreased cellular metabolic process], in Lung, Cell Line, Tumor (PMID 33465425)
- brusatol promotes the reaction [Erlotinib Hydrochloride results in decreased cellular metabolic process], in Lung, Cell Line, Tumor (PMID 33465425)
- brusatol promotes the reaction [Gefitinib results in decreased cellular metabolic process], in Lung, Cell Line, Tumor (PMID 33465425)
- brusatol promotes the reaction [Paclitaxel results in decreased cellular metabolic process], in Lung, Cell Line, Tumor (PMID 33465425)
- brusatol results in decreased cellular metabolic process, in Lung, Cell Line, Tumor (PMID 33465425)
- brusatol results in decreased cellular metabolic process, in A549 Cells (PMID 33465425)
- Cisplatin promotes the reaction [brusatol results in decreased cellular metabolic process], in Lung, Cell Line, Tumor (PMID 33465425)
- Erlotinib Hydrochloride promotes the reaction [brusatol results in decreased cellular metabolic process], in Lung, Cell Line, Tumor (PMID 33465425)
- Gefitinib promotes the reaction [brusatol results in decreased cellular metabolic process], in Lung, Cell Line, Tumor (PMID 33465425)
- Paclitaxel promotes the reaction [brusatol results in decreased cellular metabolic process], in Lung, Cell Line, Tumor (PMID 33465425)
- brusatol inhibits the reaction [sulforaphane inhibits the reaction [[AGT protein modified form results in increased detection of oxidative stress] which results in increased abundance of Malondialdehyde]], in Human Umbilical Vein Endothelial Cells (PMID 31957488)
- [brusatol results in increased negative regulation of mitotic cell cycle] which results in increased G0 to G1 transition, in Lung, Cell Line, Tumor (PMID 33465425)
- brusatol affects glutathione metabolic process, in Lung, Cell Line, Tumor (PMID 33465425)
- [brusatol affects glutathione metabolic process] which results in decreased abundance of Glutathione, in Lung, Cell Line, Tumor (PMID 33465425)
- brusatol inhibits the reaction [sulforaphane inhibits the reaction [AGT protein modified form results in increased lactate dehydrogenase activity]], in Human Umbilical Vein Endothelial Cells, Extracellular Fluid (PMID 31957488)
- brusatol affects lipid catabolic process, in Lung, Cell Line, Tumor (PMID 33465425)
- [brusatol affects lipid catabolic process] which results in increased abundance of Malondialdehyde, in Lung, Cell Line, Tumor (PMID 33465425)
- [brusatol results in increased negative regulation of mitotic cell cycle] which results in decreased mitotic S phase, in Lung, Cell Line, Tumor (PMID 33465425)
- brusatol results in increased negative regulation of cell migration, in Lung, Cell Line, Tumor (PMID 32682831)
- brusatol results in increased negative regulation of cell population proliferation, in Lung, Cell Line, Tumor (PMID 32682831)
- brusatol results in increased negative regulation of mitotic cell cycle, in Lung, Cell Line, Tumor (PMID 33465425)
- brusatol results in increased positive regulation of cell death, in Lung, Epithelial Cells, Cell Line, Tumor (PMID 27639429)
- brusatol inhibits the reaction [KEAP1 gene mutant form results in increased positive regulation of cell migration], in Lung, Cell Line, Tumor (PMID 32682831)
- brusatol inhibits the reaction [KEAP1 gene mutant form results in increased positive regulation of cell population proliferation], in Lung, Cell Line, Tumor (PMID 32682831)
- brusatol inhibits the reaction [sulforaphane inhibits the reaction [AGT protein modified form results in increased protein oxidation]], in Human Umbilical Vein Endothelial Cells (PMID 31957488)
- brusatol inhibits the reaction [Thioctic Acid inhibits the reaction [[Air Pollutants results in increased abundance of Particulate Matter] which results in increased reactive oxygen species biosynthetic process]], in Turbinates, Fibroblasts, Cells, Cultured (PMID 30758914)
- brusatol affects reactive oxygen species metabolic process, in Lung, Cell Line, Tumor, Intracellular Space (PMID 33465425)
- [brusatol affects reactive oxygen species metabolic process] which results in increased abundance of Reactive Oxygen Species, in Lung, Cell Line, Tumor, Intracellular Space (PMID 33465425)
- brusatol inhibits the reaction [sulforaphane inhibits the reaction [[AGT protein modified form results in increased reactive oxygen species metabolic process] which results in increased abundance of Reactive Oxygen Species]], in Human Umbilical Vein Endothelial Cells (PMID 31957488)
- brusatol affects regulation of mitochondrial membrane potential, in Lung, Cell Line, Tumor (PMID 33465425)
- brusatol inhibits the reaction [sulforaphane inhibits the reaction [AGT protein modified form affects regulation of mitochondrial membrane potential]], in Human Umbilical Vein Endothelial Cells, Mitochondria (PMID 31957488)
- brusatol inhibits the reaction [sulforaphane inhibits the reaction [AGT protein modified form results in increased release of cytochrome c from mitochondria]], in Human Umbilical Vein Endothelial Cells, Mitochondria (PMID 31957488)
- brusatol inhibits the reaction [sulforaphane inhibits the reaction [AGT protein modified form results in increased superoxide-generating NADPH oxidase activity]], in Human Umbilical Vein Endothelial Cells (PMID 31957488)
- brusatol results in decreased wound healing, spreading of cells, in Lung, Cell Line, Tumor (PMID 33465425)
